Reaction: 2 Reduced glutathione + 5-Hydroperoxy-6-trans-8,11,14-cis-eicosatetraenoate <-> H2O + Oxidized glutathione + 5-Hydroxyeicosatetraenoate (SABIO-RK)
Pathways: Arachidonic acid metabolism
KEGG Reaction: R07034
MetaNetX Reaction: MNXR173059

Homo sapiens: glutathione peroxidase (EC 1.11.1.9), PTGES (O14684). Source: Human microsomal prostaglandin E synthase-1: purification, functional characterization, and projection structure determination (PMID 12672824).
  Reduced glutathione + 5-Hydroperoxy-6-trans-8,11,14-cis-eicosatetraenoate => Oxidized glutathione + H2O + 5-Hydroxyeicosatetraenoate